Reaction: Phosphonoacetaldehyde + L-alanine = (2-aminoethyl)phosphonate + pyruvate
Not balanced or not checked.

The same reaction in each source database:
- BiGG: L-Alanine + Phosphonoacetaldehyde = Pyruvate + 2-Aminoethylphosphonate

Names: 2 aminoethylphosphonate pyruvate transaminase

Source identifiers: BiGG AEPTA
MetaNetX MNXR154428
